Text mining of the figure suggests these Homo sapiens genes: CCND1, ATOX1, LOX, ATP7A, MEMO1, SRC
Text mining of the figure suggests these Mus musculus genes: Ccnd1, Atox1, Lox, Atp7a, Memo1, Src

Caption: The copper-binding protein MEMO1 is required for motility and metastasis of cancer cells in response to receptor tyrosine kinase signaling. MEMO1 is postulated to produce ROS at the leading edge of cancer cells which and activates pathways that influence cancer cell migration and invasion. Copper uptake via CTR1 facilitates ATOX1-mediated copper delivery to the ATP7A copper pump, which transports copper to the lysyl oxidase family of enzymes (LOX) within the secretory pathway. The LOX family of enzymes mediate the cross linking of collagen fibers generating H2O2 which facilitates activation of integrin-associated focal adhesion kinase (FAK1) and proto-oncogene tyrosine-protein kinase (SRC) which promote subsequent migration and metastasis. LOX enzymes also facilitate the formation of pre-metastatic niches at distant metastatic sites.
Paper: Copper metabolism as a unique vulnerability in cancer. Vinit C. Shanbhag, et al. Biochim Biophys Acta Mol Cell Res. ;1868(2):118893-118893. PMC7779655, F5
Pathway figure: Copper-dependent mechanisms of cancer cell migration and metastasis
